Category: Endometrial
Organism: Homo sapiens
Source: UniProt tissue, tissue

Members (3):
1. ANLN, NLRP1, VTCN1